Reaction: ATP + Oxaloacetate <-> Phosphoenolpyruvate + ADP + CO2 (SABIO-RK)

Anaerobiospirillum succiniciproducens: phosphoenolpyruvate carboxykinase (ATP) (EC 4.1.1.49), pckA (O09460). Source: Anaerobiospirillum succiniciproducens phosphoenolpyruvate carboxykinase: mutagenesis at metal site 2 (PMID 14703984).
  - CO2 + Phosphoenolpyruvate + ADP => Oxaloacetate + ATP; rate law Michaelis-Menten; recombinant; pH 6.5, 30 °C; Km(ADP) 7.7e-05 ± 7e-06 M, Vmax 0.001317 ± 3.333e-05 mol s^-1 g^-1
  - ADP + CO2 + Phosphoenolpyruvate => ATP + Oxaloacetate; rate law Michaelis-Menten; recombinant; pH 6.5, 30 °C; Km(Phosphoenolpyruvate) 0.000219 ± 2e-05 M, Vmax 0.001317 ± 3.333e-05 mol s^-1 g^-1
  - CO2 + Phosphoenolpyruvate + ADP => ATP + Oxaloacetate; rate law Michaelis-Menten; recombinant; pH 6.5, 30 °C; Km(CO2) 3.3e-05 ± 5e-06 M, Vmax 0.001317 ± 3.333e-05 mol s^-1 g^-1
  - CO2 + ADP + Phosphoenolpyruvate => Oxaloacetate + ATP
  - CO2 + Phosphoenolpyruvate + ADP => ATP + Oxaloacetate
  - Phosphoenolpyruvate + ADP + CO2 => ATP + Oxaloacetate
  - CO2 + Phosphoenolpyruvate + ADP => Oxaloacetate + ATP
  - Phosphoenolpyruvate + CO2 + ADP => Oxaloacetate + ATP
Escherichia coli: phosphoenolpyruvate carboxykinase (ATP) (EC 4.1.1.49), pckA (P22259). Source: Allosteric control by calcium and mechanism of desensitization of phosphoenolpyruvate carboxykinase of Escherichia coli (PMID 6986370).
  - ATP + Oxaloacetate => ADP + CO2 + Phosphoenolpyruvate; cofactor Mg2+; rate law Michaelis-Menten; pH 7.5, 31 °C; concentration(ATP) 0.001 M, concentration(Mg2+) 0.04 M, Km(Oxaloacetate) 0.00031 M, concentration(Oxaloacetate) 0 to 0.005 M
  - Oxaloacetate + ATP => ADP + CO2 + Phosphoenolpyruvate; cofactor Mg2+; rate law Michaelis-Menten; pH 7.5, 31 °C; concentration(Oxaloacetate) 0.02 M, concentration(Mg2+) 0.04 M, concentration(ATP) 0 to 0.006 M, Km(ATP) 0.00074 M
  - ATP + Oxaloacetate => CO2 + ADP + Phosphoenolpyruvate; activated by Ca2+; cofactor Mg2+; rate law Michaelis-Menten; pH 7.5, 31 °C; concentration(Mg2+) 0.04 M, concentration(Oxaloacetate) 0 to 0.004 M, concentration(ATP) 0.001 M, concentration(Ca2+) 0.01 M, Km(Oxaloacetate) 0.00023 M
  - Oxaloacetate + ATP => ADP + Phosphoenolpyruvate + CO2; activated by Ca2+; cofactor Mg2+; rate law Michaelis-Menten; pH 7.5, 31 °C; Km(ATP) 0.00041 M, concentration(Mg2+) 0.04 M, concentration(Oxaloacetate) 0.02 M, concentration(Ca2+) 0.01 M, concentration(ATP) 0 to 0.006 M
  - ATP + Oxaloacetate => Phosphoenolpyruvate + CO2 + ADP; cofactor Mg2+; rate law Michaelis-Menten; pH 7.5, 31 °C; concentration(Mg2+) 0.04 M, concentration(Oxaloacetate) 0 to 0.005 M, Km(Oxaloacetate) 0.00031 M, concentration(ATP) 0.001 M
  - Oxaloacetate + ATP => Phosphoenolpyruvate + ADP + CO2; cofactor Mg2+; rate law Michaelis-Menten; pH 7.5, 31 °C; Km(ATP) 0.00074 M, concentration(ATP) 0 to 0.006 M, concentration(Oxaloacetate) 0.02 M, concentration(Mg2+) 0.04 M
  - Oxaloacetate + ATP => CO2 + Phosphoenolpyruvate + ADP; activated by Ca2+; cofactor Mg2+; rate law Michaelis-Menten; pH 7.5, 31 °C; concentration(Oxaloacetate) 0 to 0.004 M, Km(Oxaloacetate) 0.00023 M, concentration(Mg2+) 0.04 M, concentration(ATP) 0.001 M, concentration(Ca2+) 0.01 M
  - ATP + Oxaloacetate => ADP + CO2 + Phosphoenolpyruvate; activated by Ca2+; cofactor Mg2+; rate law Michaelis-Menten; pH 7.5, 31 °C; concentration(Oxaloacetate) 0.02 M, concentration(Ca2+) 0.01 M, concentration(Mg2+) 0.04 M, concentration(ATP) 0 to 0.006 M, Km(ATP) 0.00041 M
  - Oxaloacetate + ATP => CO2 + ADP + Phosphoenolpyruvate; cofactor Mg2+; rate law Michaelis-Menten; pH 7.5, 31 °C; Km(Mg2+) 0.0014 M, concentration(ATP) 0.001 M, concentration(Oxaloacetate) 0.02 M, concentration(Mg2+) 0 to 0.006 M
  - Oxaloacetate + ATP => ADP + Phosphoenolpyruvate + CO2; cofactor Mn2+; rate law Michaelis-Menten; pH 7.5, 31 °C; concentration(ATP) 0.001 M, Km(Mn2+) 3.8e-05 M, concentration(Oxaloacetate) 0.02 M, concentration(Mn2+) 0 to 0.004 M
  - Oxaloacetate + ATP => Phosphoenolpyruvate + CO2 + ADP; activated by Ca2+; rate law Michaelis-Menten; pH 7.5, 31 °C; concentration(ATP) 0.001 M, Km(Ca2+) 0.00011 M, concentration(Oxaloacetate) 0.02 M, Vmax 3.333e-05 mol s^-1 g^-1, concentration(Ca2+) 0 to 0.005 M
  - ATP + Oxaloacetate => CO2 + ADP + Phosphoenolpyruvate; cofactor Mn2+; rate law Michaelis-Menten; pH 7.5, 31 °C; concentration(Mn2+) 0 to 0.004 M, concentration(Oxaloacetate) 0.02 M, concentration(ATP) 0.001 M, Km(Mn2+) 9e-06 M
  - Oxaloacetate + ATP => CO2 + ADP + Phosphoenolpyruvate; activated by Ca2+; cofactor Mg2+; rate law Michaelis-Menten; pH 7.5, 31 °C; concentration(Oxaloacetate) 0.02 M, concentration(Mg2+) 0.0003 M, concentration(ATP) 0.001 M, Km(Ca2+) 7.6e-05 M, concentration(Ca2+) 0 to 0.005 M
  - Oxaloacetate + ATP => Phosphoenolpyruvate + ADP + CO2; activated by Ca2+; cofactor Mg2+; rate law Michaelis-Menten; pH 7.5, 31 °C; Km(Ca2+) 8.1e-05 M, concentration(ATP) 0.001 M, concentration(Mg2+) 0.0011 M, concentration(Oxaloacetate) 0.02 M, concentration(Ca2+) 0 to 0.005 M
  - ATP + Oxaloacetate => Phosphoenolpyruvate + CO2 + ADP; activated by Ca2+; cofactor Mg2+; rate law Michaelis-Menten; pH 7.5, 31 °C; concentration(Mg2+) 0.0024 M, Km(Ca2+) 0.000124 M, concentration(Ca2+) 0 to 0.005 M, concentration(ATP) 0.001 M, concentration(Oxaloacetate) 0.02 M
  - ATP + Oxaloacetate => CO2 + Phosphoenolpyruvate + ADP; activated by Ca2+
Saccharomyces cerevisiae: phosphoenolpyruvate carboxykinase (ATP) (EC 4.1.1.49).
  - ADP + CO2 + Phosphoenolpyruvate => ATP + Oxaloacetate; rate law Michaelis-Menten; recombinant; pH 6.9, 30 °C; kcat 36 ± 4 s^-1, concentration(ADP) 1e-05 to 0.0002 M, Km(ADP) 4e-05 ± 6e-06 M, kcat/Km(ADP) 9e+05 M^-1 s^-1, concentration(Phosphoenolpyruvate) 0.0025 M
Saccharomyces cerevisiae: phosphoenolpyruvate carboxykinase (ATP) (EC 4.1.1.49), PCK1 (P10963). Source: Mutation Arg336 to Lys in Saccharomyces cerevisiae phosphoenolpyruvate carboxykinase originates an enzyme with increased oxaloacetate decarboxylase activity (PMID 11277994).
  - CO2 + Phosphoenolpyruvate + ADP => ATP + Oxaloacetate; cofactor Mn2+; rate law Michaelis-Menten; recombinant; pH 6.6, 30 °C; concentration(ADP) 1e-05 to 0.000125 M, Km(ADP) 3.4e-05 ± 4e-06 M, Vmax 0.001033 ± 0.0001667 mol s^-1 g^-1, concentration(CO2) 0.05 M, concentration(Mn2+) 0.002 M, concentration(Phosphoenolpyruvate) 0.0025 M
  - Phosphoenolpyruvate + ADP + CO2 => Oxaloacetate + ATP; cofactor Mn2+
  - Phosphoenolpyruvate + CO2 + ADP => ATP + Oxaloacetate; cofactor Mn2+
  - ADP + Phosphoenolpyruvate + CO2 => ATP + Oxaloacetate; cofactor Mn2+; rate law Michaelis-Menten; recombinant; pH 6.6, 30 °C; concentration(ADP) 0.00125 M, Vmax 0.001033 ± 0.0001667 mol s^-1 g^-1, Km(Phosphoenolpyruvate) 0.000307 ± 4e-05 M, concentration(Mn2+) 0.002 M, concentration(CO2) 0.05 M, concentration(Phosphoenolpyruvate) 4e-05 to 0.00044 M
  - Phosphoenolpyruvate + ADP + CO2 => ATP + Oxaloacetate; cofactor Mn2+
  - CO2 + Phosphoenolpyruvate + ADP => Oxaloacetate + ATP; cofactor Mn2+; rate law Michaelis-Menten; recombinant; pH 6.6, 30 °C; concentration(Phosphoenolpyruvate) 0.0025 M, concentration(ADP) 0.00125 M, Vmax 0.001033 ± 0.0001667 mol s^-1 g^-1, Km(CO2) 0.018 ± 0.002 M, concentration(Mn2+) 0.002 M, concentration(CO2) 0.005 to 0.05 M
  - CO2 + Phosphoenolpyruvate + ADP => ATP + Oxaloacetate; cofactor Mn2+
Saccharomyces cerevisiae: phosphoenolpyruvate carboxykinase (ATP) (EC 4.1.1.49), PCK1 (P10963). Source: Nucleotide specificity of Saccharomyces cerevisiae phosphoenolpyruvate carboxykinase Kinetics, fluorescence spectroscopy, and molecular simulation studies (PMID 16330239).
  - ATP + Oxaloacetate => Phosphoenolpyruvate + ADP + CO2; cofactor Mn2+; rate law Michaelis-Menten; recombinant; pH 7, 30 °C; kcat/Km(ATP) 2.3e+06 M^-1 s^-1, kcat 37 ± 2 s^-1, Km(ATP) 1.6e-05 ± 2e-06 M, concentration(ATP) 5e-06 to 8e-05 M, concentration(Oxaloacetate) 0.0005 M
Trypanosoma cruzi: phosphoenolpyruvate carboxykinase (ATP) (EC 4.1.1.49), PEPCK (P51058). Source: Inhibition of phosphoenolpyruvate carboxykinase from Trypanosoma (Schizotrypanum) cruzi epimastigotes by 3-mercaptopicolinic acid: in vitro and in vivo studies (PMID 2221921).
  - CO2 + ADP + Phosphoenolpyruvate => Oxaloacetate + ATP; tissue epimastigote; inhibited by 3-Mercaptopicolinic acid; rate law Noncompetitive inhibition; pH 7, 25 °C; concentration(ADP) 0.001 M, concentration(3-Mercaptopicolinic acid) 0 to 0.0003 M, concentration(Phosphoenolpyruvate) 0.002 M, concentration(CO2) 0.02 M, Ki(3-Mercaptopicolinic acid) 4.6e-05 ± 3e-06 M, Ki(3-Mercaptopicolinic acid) 4.3e-05 ± 3e-06 M
  - CO2 + Phosphoenolpyruvate + ADP => ATP + Oxaloacetate; tissue epimastigote; inhibited by 3-Mercaptopicolinic acid; rate law Noncompetitive inhibition; pH 7, 25 °C; concentration(3-Mercaptopicolinic acid) 0 to 0.0003 M, Ki(3-Mercaptopicolinic acid) 3.3e-05 ± 2e-06 M, concentration(ADP) 0.001 M, concentration(CO2) 0.02 M, concentration(Phosphoenolpyruvate) 0.002 M, Ki(3-Mercaptopicolinic acid) 2.9e-05 ± 2e-06 M
  - Phosphoenolpyruvate + ADP + CO2 => Oxaloacetate + ATP; tissue epimastigote; inhibited by 3-Mercaptopicolinic acid; rate law Noncompetitive inhibition; pH 7, 25 °C; concentration(3-Mercaptopicolinic acid) 0 to 0.0003 M, concentration(Phosphoenolpyruvate) 0.002 M, concentration(ADP) 0.001 M, Ki(3-Mercaptopicolinic acid) 4.4e-05 ± 3e-06 M, concentration(CO2) 0.02 M, Ki(3-Mercaptopicolinic acid) 5e-05 ± 4e-06 M
Trypanosoma cruzi: phosphoenolpyruvate carboxykinase (ATP) (EC 4.1.1.49), PEPCK (P51058). Source: The phosphoenolpyruvate carboxykinase of Trypanosoma (Schizotrypanum) cruzi epimastigotes: molecular, kinetic and regulatory properties (PMID 3310897).
  - CO2 + ADP + Phosphoenolpyruvate => Oxaloacetate + ATP; tissue epimastigote; rate law Michaelis-Menten; pH 7; concentration(Phosphoenolpyruvate) 0.002 M, concentration(CO2) 0.02 M, concentration(ADP) 0 to 0.001 M, Km(ADP) 3.9e-05 ± 1e-06 M, Vmax 0.000105 mol s^-1 g^-1
  - ATP + Oxaloacetate => ADP + CO2 + Phosphoenolpyruvate; tissue epimastigote; rate law Michaelis-Menten; pH 7.9; concentration(ATP) 0.0005 M, Km(Oxaloacetate) 2.7e-05 ± 3e-06 M, Vmax 0.0004 mol s^-1 g^-1, concentration(Oxaloacetate) 0 to 0.0005 M
  - Phosphoenolpyruvate + CO2 + ADP => ATP + Oxaloacetate; tissue epimastigote; rate law Hill Cooperativity with product inhibition; pH 7; concentration(ADP) 0 to 0.001 M, concentration(ATP) 0.0005 M, Hill coefficient(ADP) 1.5, concentration(CO2) 0.02 M, S_half(ADP) 0.00045 M, concentration(Phosphoenolpyruvate) 0.002 M
  - Phosphoenolpyruvate + ADP + CO2 => Oxaloacetate + ATP; tissue epimastigote; rate law Michaelis-Menten; pH 7; Vmax 0.000105 mol s^-1 g^-1, concentration(Phosphoenolpyruvate) 0 to 0.002 M, concentration(ADP) 0.001 M, Km(Phosphoenolpyruvate) 0.00036 ± 8e-05 M, concentration(CO2) 0.02 M
  - ADP + Phosphoenolpyruvate + CO2 => ATP + Oxaloacetate; tissue epimastigote; rate law Michaelis-Menten; pH 7; concentration(Phosphoenolpyruvate) 0.002 M, concentration(ADP) 0.001 M, Km(CO2) 0.0037 ± 0.0002 M, concentration(CO2) 0 to 0.02 M, Vmax 0.000105 mol s^-1 g^-1
  - ATP + Oxaloacetate => Phosphoenolpyruvate + CO2 + ADP; tissue epimastigote; rate law Michaelis-Menten; pH 7.9; concentration(ATP) 0 to 0.001 M, Vmax 0.0004 mol s^-1 g^-1, Km(ATP) 3.9e-05 ± 1e-06 M